Transferred to 2.7.7.72
EC 2.7.7.25
Class: Transferases > Transferring phosphorus-containing groups > Nucleotidyltransferases

Comment:
  Transferred entry: tRNA adenylyltransferase. Now EC 2.7.7.72, CCA tRNA nucleotidyltransferase

History:
  EC 2.7.7.25 created 1965, deleted 2010
